Possible Homo sapiens genes, matched automatically to the figure's text: PPARD, RXRA, PARG, PLA2G2A, CYP2C19, XDH, GSTM1, HSD11B1, PRDX5, TNF, PDPK1

Caption: Protein-protein interaction network. (a) Constructed by Cytoscape 3.7.0; the color of the node is positively related to the degree of contribution of the node in the network. (b) Constructed by String 11.0; the color of the node is representative to the different signaling pathway as is shown above.
Paper: Virtual Screening Technique Used to Estimate the Mechanism of Adhatoda vasica Nees for the Treatment of Rheumatoid Arthritis Based on Network Pharmacology and Molecular Docking. Wenxiang Wang, et al. Evid Based Complement Alternat Med. 2020;2020:5872980. PMC7542480, Figure 4
Pathway figure: Protein-protein interaction network
